Reaction: chloroacetaldehyde (MNXM1816) + H(+) (MNXM1) + pyrroloquinoline quinol (MNXM765) = 2-chloroethanol (MNXM2318) + pyrroloquinoline quinone (MNXM601)
Mass and charge balanced.
Compounds:
- chloroacetaldehyde (MNXM1816; chebi:27871), C2H3ClO, charge 0, SMILES O=CCCl
- H(+) (MNXM1; mnx:PROTON), H, charge 1, SMILES [H+]
- pyrroloquinoline quinol (MNXM765; chebi:77660), C14H4N2O8, charge -4, SMILES O=C([O-])C1=CC2=C(O)C([O-])=C3N=C(C(=O)[O-])C=C(C(=O)[O-])C3=C2N1
- 2-chloroethanol (MNXM2318; chebi:28200), C2H5ClO, charge 0, SMILES OCCCl
- pyrroloquinoline quinone (MNXM601; chebi:58442), C14H3N2O8, charge -3, SMILES O=C([O-])C1=CC2=C(N1)C1=C(N=C(C(=O)[O-])C=C1C(=O)[O-])C(=O)C2=O

The same reaction in each source database:
- ModelSEED: Pyrroloquinoline-quinone + 2-Chloroethanol = PQQH2 + 2-Chloroethanal

Names: 2-chloroethanol:cytochrome c oxidoreductase; R05285; alcohol dehydrogenase (cytochrome c)
EC numbers: 1.1.2.8 (alcohol dehydrogenase (cytochrome c))
Source identifiers: ModelSEED rxn03597
MetaNetX MNXR134536
